Pathway figure: Hepatic genes differentially regulated by 17Beta-trenbolone: Impacts on metabolic pathways
Paper: Custom microarray construction and analysis for determining potential biomarkers of subchronic androgen exposure in the Eastern Mosquitofish (Gambusia holbrooki). Erica K Brockmeier, et al. BMC Genomics. 2013;14:660-660. PMC3852779, F2
Automatic matches of the figure's words to Homo sapiens gene names (unchecked): CYP19A1, CYP2C9, CYP2D6, CYP3A4, CYBA, TDO2, MB, PROX1, DOCK2, MPO, CYBB, EPX, CYP46A1, CYGB, CYCS, CYP2A13, NOS1, CYP51A1, CYP24A1, CYP4B1, SDHC, CYP27A1, CYC1

Caption: Pathway analysis of hepatic genes differentially regulated by 17β-trenbolone: Impacts on metabolic pathways. Connections between significantly up or down-regulated genes in the liver and enriched Biological Processes from human homolog data were visualized. The red color represents up-regulation by TB and blue color represents down-regulation by TB compared to the samples exposed to the vehicle control. The intensity of the color is correlated with the degree of differential regulation. Red solid lines represent positive regulation of gene expression, blue solid lines represent negative regulation of gene expression, and grey solid lines represent unknown direction of regulation. Oval shapes represent individual genes and boxes represent GO Biological Processes. Gene abbreviations: COX2: cyclooxygenase II; CYBA: cytochrome b-245, alpha polypeptide; CYBB: cytochrome b-245, beta polypeptide; CYB5A: cytochrome b5 type A (microsomal); CYC1: cytochrome c-1;CYCS: cytochrome c, somatic; CYGB: cytoglobin; CYP(number)(letter)(number) for all entries: cytochrome P450, family number, subfamily letter, polypeptide variant number; DOCK2: dedicator of cytokinesis 2; EPX: eosinophil peroxidase; GUCY1B3: guanylate cyclase 1, soluble, beta 3;MB: myoglobin; MPO: myeloperoxidase; NOS1: nitric oxide synthase 1; NOX5: NADPH oxidase, EF-hand calcium binding domain 5; PRDX1: peroxiredoxin 1; SDHC: succinate dehydrogenase complex, subunit C, integral membrane protein, 15 kDa; TDO2: tryptophan 2,3-dioxygenase.
